RHEA:84771: L-tryptophan 5-peroxygenase

Enzyme classification: EC 1.11.2.8, L-tryptophan 5-peroxygenase
Equation: L-tryptophan + H2O2 = 5-hydroxy-L-tryptophan + H2O
Participants:
- L-tryptophan [L-tryptophan zwitterion]: CHEBI:57912; formula C11H12N2O2, charge 0; SMILES [NH3+][C@@H](Cc1c[nH]c2ccccc12)C(=O)[O-]
- H2O2 [hydrogen peroxide]: CHEBI:16240; formula H2O2, charge 0; SMILES OO
- 5-hydroxy-L-tryptophan [5-hydroxy-L-tryptophan zwitterion]: CHEBI:58266; formula C11H12N2O3, charge 0; SMILES [NH3+][C@@H](Cc1c[nH]c2ccc(O)cc12)C(=O)[O-]
- H2O [water]: CHEBI:15377; formula H2O, charge 0; SMILES O
Reaction SMILES (left to right): [NH3+][C@@H](CC1=CNC2=C1C=CC=C2)C(=O)[O-].[H]OO[H]>>[NH3+][C@@H](CC1=CNC2=C1C=C(O)C=C2)C(=O)[O-].[H]O[H]
Status: approved, chemically balanced.
Cross-references: MetaCyc RXN-25094; KEGG R13492

Enzymes curated in Swiss-Prot (1 proteins, 1 organisms):
- Actinomadura luzonensis: luz15, L-tryptophan 5-peroxygenase (A0ABT0FV19; physiological direction left-to-right; experimental; PMID:37653171)

Literature: PMID:37653171
